Reaction: Phosphatidate + Glycoprotein inositol = Glycoprotein phosphatidylinositol + H2O
Not balanced or not checked.
Compounds:
- Phosphatidate (MNXM1107826; keggC:C00416), C5H7O8P*2, charge 0, SMILES [*]C(=O)OCC(COP(=O)(O)O)OC([*])=O
- Glycoprotein inositol (MNXM93441; keggC:C03121)
- Glycoprotein phosphatidylinositol (MNXM11722; keggC:C04195)
- H2O (WATER; mnx:WATER), H2O, charge 0, SMILES [H]O[H]

The same reaction in each source database:
- KEGG: Glycoprotein phosphatidylinositol + H2O <=> Phosphatidate + Glycoprotein inositol

Names: glycoprotein-phosphatidylinositol phosphatidohydrolase; glycosylphosphatidylinositol phospholipase D
EC numbers: 3.1.4.50 (glycosylphosphatidylinositol phospholipase D)
Source identifiers: KEGG R04149
MetaNetX MNXR191254
